Relations of Homo sapiens NANOG in Comparative Toxicogenomics Database, through Pathway Commons
Gene-to-gene relations here were derived automatically, often by joining two papers through a shared chemical. They need not mean that one gene acts on the other.

NANOG has its expression controlled by CTNNB1; DNMT1 [PMID 32268151]; EPAS1 [PMID 12787504, 12787505, 15108323, 15582778, 15743839, 15860457 and 20 more]; HIF1A [PMID 25805230]; MIR148A [PMID 32268151]; NEAT1 [PMID 30291867]; NOG [PMID 27188386]; PTGS2 [PMID 29396848]; SFRP2 [PMID 20069066]; SNAI1 [PMID 23219715]; SOX2 [PMID 12787504, 12787505, 15108323, 15582778, 15743839, 15860457 and 20 more]; TP53 [PMID 23651583].
NANOG is affected by (+)-catechin [PMID 24763279]; (20S)-ginsenoside Rg3 [PMID 31916386]; (S)-naringenin [PMID 27468969]; 17beta-estradiol [PMID 23391485, 34719554]; 2,3,7,8-tetrachlorodibenzodioxine [PMID 24058054, 30203000]; 2,4-di-tert-butylphenol [PMID 36682590]; 4,4'-sulfonyldiphenol [PMID 36565802, 37834465]; 4-(N-nitrosomethylamino)-1-(3-pyridyl)butan-1-one [PMID 30259641]; 5-aza-2'-deoxycytidine [PMID 23300844]; 5-fluorouracil [PMID 24737281]; 6-bromoindirubin-3'-oxime [PMID 37116855]; ABT-737 [PMID 23918355]; Antrocin [PMID 36565974]; Arsenic Trioxide [PMID 29396848, 29767511, 30093655, 33634982]; CHIR 99021 [PMID 31711903, 36682590]; CHIR-98014 [PMID 22723015]; Indeno[1,2,3-cd]pyrene [PMID 35687267]; N-acetyl-L-cysteine [PMID 32745510]; N-benzyloxycarbonyl-L-leucyl-L-leucyl-L-leucinal [PMID 23651583]; Nicotine [PMID 23219715, 30259641, 31507073]; Resveratrol [PMID 21304978, 22692956, 23651583]; Verapamil [PMID 35063459]; XAV939 [PMID 37116855]; afimoxifene [PMID 27581495]; all-trans-retinoic acid [PMID 16168501, 17138961, 22466603, 30093655, 31600526].
NANOG is affected by apigenin [PMID 27468969]; belinostat [PMID 26272509, 27188386]; benzo[a]pyrene [PMID 22316170, 27901495]; bis(2-ethylhexyl) phthalate [PMID 28286118, 31163220]; bisphenol A [PMID 23391485, 24090592, 24424067, 31288075, 37610061, 37834465]; butanal [PMID 26079696]; cadmium atom [PMID 24376830, 36602393]; carboplatin [PMID 25605917]; casticin [PMID 32268151]; chlorpromazine [PMID 30703373]; ciprofloxacin [PMID 26947806]; cisplatin [PMID 20705681, 21342274, 21618587, 23300844, 30871063]; cordycepin [PMID 36881089]; decabromodiphenyl ether [PMID 26206603]; deltamethrin [PMID 32949729]; diallyl trisulfide [PMID 29626521]; dieldrin [PMID 32949729]; dimethyl sulfoxide [PMID 22105179]; disodium selenite [PMID 18175754]; dorsomorphin [PMID 27188386]; entinostat [PMID 26272509, 27188386]; ethanol [PMID 23378141, 29769550]; fulvestrant [PMID 27581495]; gemcitabine [PMID 25605917, 35063459]; heptachlor [PMID 32949729].
NANOG is affected by hexachlorophene [PMID 32949729]; indometacin [PMID 24737281]; ivermectin [PMID 29257278]; kaempferol [PMID 35063459]; limonin [PMID 30738134]; lithium chloride [PMID 20069066, 37551626]; methylmercury chloride [PMID 22555245, 23903816, 34328791]; methylparaben [PMID 27581495]; nocodazole [PMID 21559451]; paclitaxel [PMID 20705681]; panobinostat [PMID 26272509, 27188386]; perfluorooctane-1-sulfonic acid [PMID 24098361, 25510869, 27153767, 37834465]; perfluorooctanoic acid [PMID 27153767, 37834465]; permethrin [PMID 32949729]; proanthocyanidin [PMID 37551626]; quercetin [PMID 22422628, 23918355, 27468969]; rotenone [PMID 32949729, 33512557]; sirtinol [PMID 36881089]; sodium arsenite [PMID 19615344, 22641621, 23143138, 23219847, 24431212, 26438402 and 4 more]; sunitinib [PMID 25605917, 31533062]; testosterone [PMID 34719554]; thymoquinone [PMID 31298468]; trametinib [PMID 37116855]; trichostatin A [PMID 22723015, 24935251, 26272509, 27188386]; urethane [PMID 28818685].
NANOG is affected by valproic acid [PMID 22723015, 23179753, 24383497, 24935251, 26272509, 27188386 and 2 more]; vorinostat [PMID 26272509, 27188386].